Riboflavin biosynthesis in Neisseria meningitidis serogroup A / serotype 4A (strain DSM 15465 / Z2491)

Class: Cofactor biosynthesis

Sub-pathway: 2-hydroxy-3-oxobutyl phosphate from D-ribulose 5-phosphate
Step 1 of 1: 3,4-dihydroxy-2-butanone 4-phosphate synthase, gene ribB (NMA1429), UniProt Q9JU97, EC 4.1.99.12
  D-ribulose 5-phosphate = (2S)-2-hydroxy-3-oxobutyl phosphate + formate + H(+) [RHEA:18457]
  Cofactors: Mg(2+), Mn(2+)
  Function: Catalyzes the conversion of D-ribulose 5-phosphate to formate and 3,4-dihydroxy-2-butanone 4-phosphate.

Sub-pathway: 5-amino-6-(D-ribitylamino)uracil from GTP
Step 1 of 4: GTP cyclohydrolase-2, gene ribA (NMA1425), UniProt Q9JU99, EC 3.5.4.25
  GTP + 4 H2O = 2,5-diamino-6-hydroxy-4-(5-phosphoribosylamino)-pyrimidine + formate + 2 phosphate + 3 H(+) [RHEA:23704]
  Cofactors: Zn(2+)
  Evidence for the pathway: by sequence model

Sub-pathway: riboflavin from 2-hydroxy-3-oxobutyl phosphate and 5-amino-6-(D-ribitylamino)uracil
Step 1 of 2: 6,7-dimethyl-8-ribityllumazine synthase, gene ribH (NMA0886), UniProt P66036, EC 2.5.1.78
  (2S)-2-hydroxy-3-oxobutyl phosphate + 5-amino-6-(D-ribitylamino)uracil = 6,7-dimethyl-8-(1-D-ribityl)lumazine + phosphate + 2 H2O + H(+) [RHEA:26152]
  Evidence for the pathway: by sequence model
